Pathway figure: Bridging scales in cancer progression: Mapping genotype to phenotype using neural networks
Paper: Bridging scales in cancer progression: Mapping genotype to phenotype using neural networks. Philip Gerlee, et al. Semin Cancer Biol. ;30:30-41. PMC4533881, F10

Caption: The network is composed of two microenvironmental inputs (pro-growth indicated by white triangle and pro-death represented by black triangles), 7 internal nodes and two cell phenotypes (pro-growth and pro-death). White arrows indicate stimulation or activation, while black arrows represent inhibition or repression.
